# CodY regulon

Organism: Streptococcus thermophilus CNRZ1066
Source: RegPrecise 3
Regulator type: Transcription factor
Regulation mode: repressor (activator)
Size: 45 genes in 24 operons
Method: comparative genomics reconstruction; positions are relative to the first gene's start codon

Regulated operons:
- aroA-aroK-pheA. Site: AATATTTTGACAATT at -81 (score 4.9). Genes: aroA (str0645): 5-Enolpyruvylshikimate-3-phosphate synthase (EC 2.5.1.19); aroK (str0646): Shikimate kinase I (EC 2.7.1.71); pheA (str0647): Prephenate dehydratase (EC 4.2.1.51).
- SMU.1109. Sites: ATTTTTCAGAAAATA at -106 (score 5); ATTATTCTGAAAATT at -33 (score 5.2). Genes: SMU.1109 (str0745): Predicted Mn2+/Fe2+ transporter, NRAMP family.
- thrC. Site: AATTTTCTGACAATT at -59 (score 5.4). Genes: thrC (str1878): Threonine synthase (EC 4.2.3.1).
- ilvE. Site: AATTGTCAGAATTTT at -90 (score 4.9). Genes: ilvE (str0590): Branched-chain amino acid aminotransferase (EC 2.6.1.42).
- gdhA. Site: AAGATTCTGAAAATT at -52 (score 5). Genes: gdhA (str0430): NADP-specific glutamate dehydrogenase (EC 1.4.1.4).
- oppA2. Site: AATTTTCTGATAAAA at -76 (score 4.7). Genes: oppA2 (str1445): Oligopeptide ABC transporter, substrate-binding protein (TC 3.A.1.5.1).
- oppA2-oppA2-oppB2-oppC2-oppD2-oppF2. Sites: ATTTTTTAGAAAATA at -194 (score 4.6); ATTATTCTGAAAAAT at -121 (score 4.9). Genes: oppA2 (str1443): Oligopeptide ABC transporter, substrate-binding protein (TC 3.A.1.5.1); oppA2 (str1442): Oligopeptide ABC transporter, substrate-binding protein (TC 3.A.1.5.1); oppB2 (str1441): Oligopeptide ABC transporter, permease protein 1 (TC 3.A.1.5.1); oppC2 (str1440): Oligopeptide ABC transporter, permease protein 2 (TC 3.A.1.5.1); oppD2 (str1439): Oligopeptide ABC transporter, ATP-binding protein 1 (TC 3.A.1.5.1); oppF2 (str1438): Oligopeptide ABC transporter, ATP-binding protein 2 (TC 3.A.1.5.1).
- nrgA-nrgB. Site: AATTATCAAAAAATT at -45 (score 5.2). Genes: nrgA (str0494): Ammonium transporter; nrgB (str0495): Nitrogen regulatory protein P-II.
- gapN. Site: AATTTTCTGAATACT at -89 (score 5). Genes: gapN (str1263): Non-phosphorylating glyceraldehyde-3-phosphate dehydrogenase (NADP) (EC 1.2.1.9).
- ilvB-ilvN-ilvC. Site: AATTTTTAGATAATT at -27 (score 5.2). Genes: ilvB (str1873): Acetolactate synthase large subunit (EC 2.2.1.6); ilvN (str1872): Acetolactate synthase small subunit (EC 2.2.1.6); ilvC (str1871): Ketol-acid reductoisomerase (EC 1.1.1.86).
- ilvA. Site: ATTTTTCTGAAAATT at -60 (score 5.4). Genes: ilvA (str0150): Threonine dehydratase (EC 4.3.1.19).
- codY-pncA. Site: AATTTTCAGACAATT at -132 (score 5.4). Genes: codY (str1635): Nutrient limitation global transcriptional regulator CodY, CodY family; pncA (str1634): Nicotinamidase (EC 3.5.1.19).
- ilvD. Site: ATTTTTTAGACAATT at -61 (score 4.7). Genes: ilvD (str1604): Dihydroxy-acid dehydratase (EC 4.2.1.9).
- pepC. Site: AATTTTCAGAAATTA at -57 (score 5.1). Genes: pepC (str0229): Aminopeptidase C (EC 3.4.22.40).
- hom-thrB. Site: AATATTCTGTCAATT at -70 (score 4.6). Genes: hom (str0469): Homoserine dehydrogenase (EC 1.1.1.3); thrB (str0470): Homoserine kinase (EC 2.7.1.39).
- ureI-ureA-ureB-ureC. Site: AAATTTCTGAAAATT at -74 (score 5.5). Genes: ureI (str0280): Urea channel UreI; ureA (str0281): Urease gamma subunit (EC 3.5.1.5); ureB (str0282): Urease beta subunit (EC 3.5.1.5); ureC (str0283): Urease alpha subunit (EC 3.5.1.5).
- yfjA. Site: AATATTCCGAAAATT at -80 (score 5). Genes: yfjA (str1199): Conserved hypothetical protein.
- glnR-glnA. Site: AAAATTCAGAATATA at -38 (score 4.6). Genes: glnR (str1777): Nitrogen metabolism transcriptional regulator GlnR, MerR family; glnA (str1776): Glutamine synthetase type I (EC 6.3.1.2).
- ppc. Site: AAAAGTCAGAAAATT at -108 (score 4.9). Genes: ppc (str0718): Phosphoenolpyruvate carboxylase (EC 4.1.1.31).
- rpoB-rpoC. Site: AAAGTTCTAAAAATT at -171 (score 4.6). Genes: rpoB (str1868): DNA-directed RNA polymerase beta subunit (EC 2.7.7.6); rpoC (str1867): DNA-directed RNA polymerase beta' subunit (EC 2.7.7.6).
- dapA. Site: CGTTTTCAGAAAATT at -53 (score 4.5). Genes: dapA (str1297): Dihydrodipicolinate synthase (EC 4.2.1.52).
- thrA. Site: AATTATCAGAATTTT at -56 (score 5.1). Genes: thrA (str0378): Aspartokinase (EC 2.7.2.4).
- aapA. Site: AATATTCTGAATTAT at -108 (score 4.7). Genes: aapA (str0509): Amino acid permease.
- livK-livH-livM-livG-livF. Site: AATTTTCTGATAATT at -65 (score 5.6). Genes: livK (str0359): Branched-chain amino acids ABC transporter, substrate-binding protein (TC 3.A.1.4.1); livH (str0360): Branched-chain amino acids ABC transporter, permease protein 1 (TC 3.A.1.4.1); livM (str0361): Branched-chain amino acids ABC transporter, permease protein 2 (TC 3.A.1.4.1); livG (str0362): Branched-chain amino acids ABC transporter, ATP-binding protein 1 (TC 3.A.1.4.1); livF (str0363): Branched-chain amino acids ABC transporter, ATP-binding protein 2 (TC 3.A.1.4.1).

Biological process: Amino acid metabolism
Effector: Guanosine triphosphate; Branched-chain amino acids
Regulator family: CodY
Regulator locus tag: str1635
Regulog: CodY - Streptococcaceae
